CCR9 (chemokine (C-C motif) receptor 9)
Signalling relations curated in SPIKE. Organism: Homo sapiens.

- Member of: Rhodopsin-gamma (family)